# Cytosol;Nuclear bodies
Organism: Homo sapiens
Source: HPA subcellular, main location

Members (18):
- C1GALT1, GEMIN4, HBS1L, HGH1, IDH1, LARS1, LSG1, PRKAG1, RNF32, SMN1, STAP1, SUDS3, SUGT1, SYCP1, TELO2, THNSL1, TPP2, ZNF662